Potassium phosphate, dibasic, potassium chloride, calcium chloride hydrate, sodium chloride and magnesium chloride
KEGG drug D04424
Also called: Saliveht (TN)

Properties:
- Component: Potassium phosphate, dibasic, Potassium chloride, Calcium chloride hydrate, Sodium chloride, Magnesium chloride

Efficacy:
- Artificial saliva

Classification:
- Therapeutic category of drugs in Japan > 2  Agents affecting individual organs > 23  Digestive organ agents > 239  Miscellaneous > 2399  Others

Comment:
- Therapeutic category: 2399
- Product: D04424<JP>

Cross-references:
- PubChem: 17398101
